Organism: Homo sapiens
Source: HGNC, mainclass

Members (5):
1. ASPRV1, DDI1, DDI2, NRIP2, NRIP3

Category: Peptidase family A28